Regulon: Jann_1459 regulon
Organism: Rhodobacter sphaeroides 2.4.1
Source: RegPrecise 3
Regulator type: Transcription factor
Regulation mode: repressor
Size: 6 genes in 2 operons
Method: comparative genomics reconstruction; positions are relative to the first gene's start codon
Biological process: Sugar utilization
Regulator family: LacI
Regulator locus tag: RSP_1243
Regulog: Jann_1459 - Rhodobacterales

Regulated operons:
- COG1082-COG0673-SMb20718-SMb20719-SMb20720. Sites: CGTTGTAAACGTTTGTCGCG at -109 (score 4.3); CTCTGCAAACGATTACATCA at -77 (score 5.7). Genes: COG1082 (RSP_1244): Sugar phosphate isomerases/epimerases; COG0673 (RSP_1245): Predicted dehydrogenases and related proteins; SMb20718 (RSP_1247): Sugar ABC transport system, ATP-binding protein; SMb20719 (RSP_6150): SugarABC transport system, inner membrane protein; SMb20720 (RSP_1249): Sugar ABC transport system, substrate-binding protein.
- Jann_1459. Sites: TGATGTAATCGTTTGCAGAG at -93 (score 5.7); CGCGACAAACGTTTACAACG at -61 (score 4.3). Genes: Jann_1459 (RSP_1243): Transcriptional regulator, LacI family.
